RNA Methylation in Systemic Lupus Erythematosus
RNA Methylation in Systemic Lupus Erythematosus. Xinyi Lv, et al. Front Cell Dev Biol. 2021;9:696559. PMC8292951, F1

RNA methylation in T cell homeostasis. For naive T cell, SOCS family genes with m6A modification exhibit slower mRNA decay and increased protein expression levels. The increased SOCS family activity inhibits the IL-7/STAT5 signaling pathway and activates the TCR/ERK/AKT pathway, which lead to decreased T cell proliferation and differentiation. For Treg cell, reduction in m6A enhances the mRNA stability of SOCS genes and the proteins levels. The increased SOCS family activity blocks signal transduction of the IL2-STAT5 pathway, which lead to Treg cell suppression function lost. These two evidences shows that m6A modification plays an important role in maintaining T cell homeostasis.

Automatic matches of the figure's words to Homo sapiens gene names (unchecked): SOCS3, METTL3, CISH, IL7, METTL14, SOCS2, ASB2, IL2
